Fucoxanthin
KEGG compound C08596

Properties:
- Formula: C42H58O6
- Exact mass: 658.4233
- Mol weight: 658.90

Classification:
- Lipids > PR  Prenol lipids > PR01 Isoprenoids > PR0107 C40 isoprenoids (tetraterpenes)
- Phytochemical compounds > Terpenoids > Carotenoids and apocarotenoids > Carotenoids

Cross-references:
- CAS: 3351-86-8
- PubChem: 10789
- ChEBI: 5186
- LIPIDMAPS: LMPR01070300
- KNApSAcK: C00003773
- PDB-CCD: A86[PDBj]
- J-GLOBAL: J221.693K
